RHEA:29191: menaquinone-8 + L-aspartate = iminosuccinate + menaquinol-8

Left side:
- menaquinone-8: CHEBI:44027; formula C51H72O2, charge 0; SMILES CC(C)=CCC/C(C)=C/CC/C(C)=C/CC/C(C)=C/CC/C(C)=C/CC/C(C)=C/CC/C(C)=C/CC/C(C)=C/CC1=C(C)C(=O)c2ccccc2C1=O
- L-aspartate [L-aspartate(1−)]: CHEBI:29991; formula C4H6NO4, charge -1; SMILES [NH3+][C@@H](CC(=O)[O-])C(=O)[O-]
Right side:
- iminosuccinate [iminoaspartate(1−)]: CHEBI:77875; formula C4H4NO4, charge -1; SMILES [NH2+]=C(CC(=O)[O-])C(=O)[O-]
- menaquinol-8: CHEBI:61684; formula C51H74O2, charge 0; SMILES CC(C)=CCC/C(C)=C/CC/C(C)=C/CC/C(C)=C/CC/C(C)=C/CC/C(C)=C/CC/C(C)=C/CC/C(C)=C/Cc1c(C)c(O)c2ccccc2c1O
Reaction SMILES (left to right): CC(C)=CCC/C(C)=C/CC/C(C)=C/CC/C(C)=C/CC/C(C)=C/CC/C(C)=C/CC/C(C)=C/CC/C(C)=C/C/C1=C(\C)C(=O)C2=CC=CC=C2C1=O.[NH3+][C@@H](CC(=O)[O-])C(=O)[O-]>>[NH2+]=C(CC(=O)[O-])C(=O)[O-].CC(C)=CCC/C(C)=C/CC/C(C)=C/CC/C(C)=C/CC/C(C)=C/CC/C(C)=C/CC/C(C)=C/CC/C(C)=C/CC1=C(O)C2=CC=CC=C2C(O)=C1C
Status: approved, chemically balanced.

Literature: PMID:9405056
